Mammary Neoplasms, Human
Organism: Homo sapiens
Source: DisGeNet, disease

Members (446):
- ABCB1, ABCC1, ABCG2, ABL1, ACHE, ACTA2, ACVR1, ADAM10, ADAMTS1, ADAR, AFP, AGR2, AHR, AKAP12, AKT1, AKT2, ALDOA, ALKBH8, ANGPTL4, APC2, APOBEC3A, APOBEC3B, APRT, AR, ARAF, AREG, ARF1, ARHGDIA, ARRDC3, ARTN, ATM, ATP7B, AURKA, BAG1, BAP1, BARD1, BAX, BCAR3, BCHE, BCL2, BCL2A1, BIRC2, BIRC5, BMP2, BMP4, BMPR2, BRCA1, BRCA2, BRIP1, C1QBP
- CADM1, CASP7, CASP8, CAT, CAV1, CCL20, CCND1, CCNE1, CCT5, CD109, CD40, CD74, CDA, CDH1, CDH2, CDH5, CDKN1B, CDKN2A, CENPF, CFL1, CHEK1, CHEK2, CLDN1, CLDN4, CLIC1, CLUL1, CMC2, CNR2, COL7A1, COMT, COTL1, CPT1A, CSF1, CSF1R, CSF2, CSF3, CST6, CTNNB1, CTU1, CTU2, CUL5, CXCL12, CXCL2, CXCL3, CXCL8, CXCL9, CXCR4, CYP17A1, CYP19A1, CYP1A1
- CYP1B1, CYP24A1, CYP2D6, CYP3A4, DAP3, DDIT3, DEK, DEPP1, DES, DHFR, DIO3, DKK1, DLL1, DLL4, DNMT1, DNMT3A, DNMT3B, DPYD, DSC3, DTX3, DYNC2H1, E2F1, EDNRB, EEF1B2, EEF2, EFEMP1, EFNA1, EGF, EGFR, EIF2S2, EIF6, ELK3, ELP1, ELP3, EMSY, ENO1, EP300, EPB41L3, EPHB4, EPOR, ERBB2, ERBB3, ESR1, ESR2, ESRRA, ETS2, ETV4, EVL, EXO1, EZH2
- F3, FABP7, FASN, FBL, FBXW7, FGD5, FGF10, FGF3, FGF4, FGFR1, FGFR2, FHL2, FKBPL, FLNA, FLT1, FN1, FOS, FOXA1, FOXM1, FOXP3, FOXQ1, FST, FTO, GDF10, GJA1, GNAI2, GPER1, GPI, GPNMB, GPX1, GPX2, GPX4, GRB7, GSTP1, GUCY1A2, GZMB, H1-2, H2AX, H2BC12, H2BC7, HADHB, HES1, HEY1, HEY2, HEYL, HHEX, HIC1, HIF1A, HMMR, HMOX1
- HNRNPK, HNRNPL, HNRNPR, HOXB13, HOXB9, HOXD11, HP, HPSE, HRAS, HRG, HSP90AA1, HSPA1B, IBSP, ICAM5, IDO1, IFNB1, IFNG, IGBP1, IGF1, IGF1R, IGFBP5, IGFBP7, IL1B, IL24, IL6, ITSN2, JAG1, JAG2, JUN, KCNH1, KDR, KIT, KLK10, KMT2D, KRAS, KRT14, KRT18, KRT5, KRT8, LAMTOR5, LBX1, LDHAL6B, LDHB, LEF1, LEP, LEPR, LGR6, LIMD2, LLGL1, LLGL2
- LOXL2, LPAR1, LSP1, MAL, MAP2K7, MAP3K1, MDM2, MDM4, MECOM, MED12, MED28, MEIS1, METTL6, MFGE8, MIF, MKI67, MME, MMP1, MMP14, MMP2, MMP3, MMP9, MRPL13, MRPL19, MRPL9, MRPS22, MRPS23, MRPS28, MRPS7, MST1, MT3, MTDH, MTHFR, MTR, MYH9, NAT2, NCOA1, NCOA2, NCOA3, NCOR1, NDRG1, NDUFS3, NFKBIA, NMBR, NOP9, NOS2, NOS3, NOTCH1, NOTCH2, NOTCH3
- NOTCH4, NQO1, NQO2, NR2F1, NR2F6, NRCAM, NRG1, NRIP1, NSD2, NSUN6, NUDT2, OCLN, PABPC1, PAEP, PAK1, PALB2, PARP1, PCDHGB6, PDE2A, PDGFA, PDPK1, PDZK1, PER3, PGR, PHB1, PHGDH, PIK3CA, PIM1, PIN1, PLA2G4A, PPARGC1B, PPM1D, PPP1R12B, PRC1, PTEN, PTGS1, PTGS2, PTHLH, PTPRD, RAD51, RAD51B, RAD51C, RAD54L, RAF1, RALYL, RARA, RARB, RB1, RB1CC1, RBM3
- RECQL, RELA, REPS2, RGS2, RIBC2, RNF115, RNF182, ROR1, RPL23A, RPL31, RPS4X, RPS6, RPS6KB2, RPS7, RPS8, RRAD, RSPO3, RXRB, SERPINB2, SERPINB5, SETBP1, SETD2, SFRP1, SFRP2, SFRP5, SHMT1, SIM1, SIRT1, SLC28A1, SLC2A1, SLC2A10, SLC2A2, SLC2A5, SLC39A6, SLC5A5, SLC67A1, SLCO1B1, SNAI1, SNAI2, SNCG, SOD2, SPP1, SRC, STARD8, STAT3, STAT5A, STC2, STMN1, SYNE1, SYNJ2
- TAFA4, TANK, TBX3, TCL1B, TERT, TFAP2A, TFPI2, TFRC, TGM2, THBS1, THEMIS2, TLE3, TMEM25, TNF, TNFSF10, TNIP1, TOP2A, TOX3, TP53, TP53BP2, TP73, TRERF1, TSG101, TUBB3, TYMS, UBE2C, UMPS, UPK1B, VDR, VEGFB, VEGFC, VIM, VPS39, WNT10B, WT1, WWOX, XRCC2, XRCC3, YAP1, YBX1, ZC3H11A, ZEB1, ZEB2, ZNF365, ZNF366, ZNF432